Calcyphosin (gene CAPS, UniProt Q13938, HMDBP07557, locus 19p13.3); also called Calcyphosine

Organism: Homo sapiens
Location: Cytoplasm
General function: Involved in calcium ion binding
Specific function: Calcium-binding protein. May play a role in cellular signaling events (Potential)

Associated metabolites
Calcium

Gene Ontology
Function: cation binding; calcium ion binding; ion binding; metal ion binding; binding

References
PMID 15489334, PMID 15057824, PMID 9224948, PMID 18775726